# The N-terminal 4 TMS Membrane Protein (4TMP) Family (TC 9.B.176)

Transporter Classification Database family. Class 9: Incompletely Characterized Transport Systems; subclass 9.B: Putative transport proteins. 6 transport systems.

9.B.176.1.1  4TMP of 443 aas
Example: 4TMP of Leeuwenhoekiella blandensis [Bacteroidetes]
Protein: A3XMH6 - Putative orphan protein - Leeuwenhoekiella blandensis (strain CECT 7118 / CCUG 51940 / MED217) - 4 TMS

9.B.176.1.2  4TMP of 434 aas
Example: 4TMP of Alteromonas macleodii [Proteobacteria]
Protein: J9Y628 - Membrane protein - Alteromonas macleodii ATCC 27126 - 5 TMS

9.B.176.1.3  4TMP of 403 aas
Example: 3TMP of Rhodococcus erythropolis [Actinobacteria]
Protein: T1VWX9 - Uncharacterized protein - Rhodococcus erythropolis CCM2595 - 4 TMS

9.B.176.1.4  4TMP of 335 aas
Example: 4TMP of Terriglobus roseus [Acidobacteria]
Protein: I3ZIU8 - Putative membrane protein (DUF2254) - Terriglobus roseus (strain DSM 18391 / NRRL B-41598 / KBS 63) - 5 TMS

9.B.176.2.1  4TMP of 528 aas
Example: 4TMP of Methanococcus vanielii [Euryarchaea]
Protein: A6URJ2 - Uncharacterized protein - Methanococcus vannielii (strain SB / ATCC 35089 / DSM 1224) - 4 TMS

9.B.176.2.2  4TMP of 401 aas
Example: 4TMP of Methanococcoides burtonii [Euryarchaea]
Protein: Q12VB2 - Uncharacterized protein - Methanococcoides burtonii (strain DSM 6242 / NBRC 107633 / OCM 468 / ACE-M) - 3 TMS